MNXR111212: reaction in the MetaNetX namespace

Reaction: UDP (MNXM1102130) + Sda antigen (MNXM1107333) = Sda antigen - related compound (MNXM13326) + UDP-N-acetyl-D-galactosamine (MNXM730213)
Not balanced or not checked.
Compounds:
- UDP (MNXM1102130; keggG:G10619)
- Sda antigen (MNXM1107333; keggG:G00736)
- Sda antigen - related compound (MNXM13326; keggG:G00850)
- UDP-N-acetyl-D-galactosamine (MNXM730213; keggG:G10611)
EC numbers: 2.4.1.-

The same reaction in each source database:
- KEGG R07609: UDP-N-acetyl-D-galactosamine + Sda antigen - related compound <=> UDP + Sda antigen
